# HNF4A-SUB1 complex

Organism: Homo sapiens
Source: CORUM
Purification: confirmational text mining
Reference: PMID 17317687

The hepatocellular inflammatory-redox (IR) state enhances PC4-HNF4 binding to upregulate transcription of target hepatocyte genes, such as iNOS.

Subunits (2):
- SUB1 (SUB1 regulator of transcription): Activated RNA polymerase II transcriptional coactivator p15
- HNF4A (hepatocyte nuclear factor 4 alpha): Hepatocyte nuclear factor 4-alpha

Functions: positive regulation of DNA-templated transcription
